Pentoxyverine hydrochloride
KEGG drug D08335
Also called: Sedotussin (TN); Toclase (TN)

Properties:
  Formula: C20H31NO3. HCl
  Exact mass: 369.2071
  Mol weight: 369.92

Efficacy:
  Antitussive

Classification:
  Anatomical Therapeutic Chemical (ATC) classification > R RESPIRATORY SYSTEM > R05 COUGH AND COLD PREPARATIONS > R05D COUGH SUPPRESSANTS, EXCL. COMBINATIONS WITH EXPECTORANTS > R05DB Other cough suppressants > R05DB05 Pentoxyverine

Comment:
  ATC code: R05DB05
  Chemical structure group: DG01084
  Product (DG01084): D01260<JP>

Cross-references:
  CAS: 1045-21-2
  PubChem: 96025022
  LigandBox: D08335
